GDF2: pathway-derived functional interactions
Reactome functional interaction network. Organism: Homo sapiens.

GDF2 acts on [activation] SMAD1, SMAD5, SMAD9.
GDF2 is acted on by [expression control] MYC.
GDF2 is functionally linked, without direction, to [same complex, shared input] ACVR2A, ACVR2B, ACVRL1, BMPR2, CSNK2B, ENG.
GDF2 is functionally linked, without direction, to [shared input] FKBP1A.